Urdamycin B (cpd09159) in ModelSEED biochemistry

formula C37H44O13, charge 0, mass 696.0; SMILES C[C@@H]1O[C@@H](O[C@@H]2C[C@H](c3ccc4c(c3O)C(=O)c3ccc5c(c3C4=O)C(=O)C[C@](C)(O)C5)O[C@H](C)[C@H]2O)CC[C@@H]1O[C@H]1C[C@@H](O)[C@H](O)[C@@H](C)O1; InChIKey RVYIFZVNJLDNAV-VSYBRGMMSA-N

KEGG C12406

Formed in:
- 100-1 + dTDP-beta-D-olivose <=> H+ + dTDP + Urdamycin B (rxn04495)
- dTDP-D-olivose + 100-1 <=> H+ + dTDP + Urdamycin B (rxn14030, EC 2.4.1.-)